# FILIP1-FLNA complex

Organism: Homo sapiens
Source: CORUM
Cell line: HEK293T cells
Purification: pull down
Reference: PMID 23087206

FILIP1 is a RhoD/Rif effector and an FLNa-binding protein.

Subunits (2):
- FLNA (filamin A): Filamin-A
- FILIP1 (filamin A interacting protein 1): Filamin-A-interacting protein 1

Functions: filamin binding
